Organism: Listeria innocua serovar 6a (strain ATCC BAA-680 / CLIP 11262)

Sub-pathway: glycerone phosphate from L-rhamnose
Step 1 of 3: L-rhamnose isomerase, gene rhaA (lin2980), UniProt Q926R1, EC 5.3.1.14
  L-rhamnopyranose = L-rhamnulose [RHEA:23160]
  Cofactors: Mn(2+)
  Location: Cytoplasm
  Function: Catalyzes the interconversion of L-rhamnose and L-rhamnulose.
  Evidence for the pathway: by sequence model
Step 2 of 3: Rhamnulokinase, gene rhaB (lin2981), UniProt Q926R0, EC 2.7.1.5
  L-rhamnulose + ATP = L-rhamnulose 1-phosphate + ADP + H(+) [RHEA:20117]
  Cofactors: Mg(2+)
  Function: Involved in the catabolism of L-rhamnose (6-deoxy-L-mannose). Catalyzes the transfer of the gamma-phosphate group from ATP to the 1-hydroxyl group of L-rhamnulose to yield L-rhamnulose 1-phosphate.
  Evidence for the pathway: by sequence model
Step 3 of 3: Rhamnulose-1-phosphate aldolase, gene rhaD (lin2979), UniProt Q926R2, EC 4.1.2.19
  L-rhamnulose 1-phosphate = (S)-lactaldehyde + dihydroxyacetone phosphate [RHEA:19689]
  Cofactors: Zn(2+)
  Location: Cytoplasm
  Evidence for the pathway: by sequence model

Pathway: L-rhamnose degradation (carbohydrate degradation) in Listeria innocua serovar 6a (strain ATCC BAA-680 / CLIP 11262).
